Cabozantinib provides dual inhibition of MET and VEGFR2 preventing the MET pathway from acting as an alternative pathway in the development of VEGF TKI resistance
Clinical use of cabozantinib in the treatment of advanced kidney cancer: efficacy, safety, and patient selection. Steven S Yu, et al. Onco Targets Ther. 2016;9:5825-5837. PMC5045229, Figure 4

Automatic matches of the figure's words to Homo sapiens gene names (unchecked): HGF, MTOR, MDM2, BAD
